Caption: Pathways of complement activation showing the formation and cleavage of C3 and C5 complement components with C3 and C5 convertase, respectively, leading to the formation of C3a and C5a anaphylatoxins and formation of MAC
Paper: Redox Regulation of Complement Pathway Activation in Aging and Related Diseases. Shirin Ferdowsi, et al. Antioxidants (Basel). 2026 Jan;15(1). PMC12838198, F1
Pathway figure: Redox Regulation of Complement Pathway Activation in Aging and Related Diseases
